TMEM81
Organism: Homo sapiens
Protein name: Transmembrane protein 81

Ligands in cell-cell communication lists:
- CNTN5 (Contactin-5): listed by Cellinker (via LIANA), NicheNet v2